Reaction: hydroxyphenyl-thiazolinyl-[PchE non-ribosomal peptide synthase] (MNXM11165) + CPD-12087 (MNXM6223) = hydroxyphenyl-4,2-bis-thiazolinyl-[PchF non-ribosomal peptide synthase] (MNXM11166) + a [PchE non-ribosomal peptide synthase] (MNXM12589) + 2 H(+) (MNXM1) + H2O (WATER)
Mass and charge balanced.
Compounds:
- hydroxyphenyl-thiazolinyl-[PchE non-ribosomal peptide synthase] (MNXM11165; metacycM:hydroxyphenyl-thiazolinyl-PchE), C24H32N4O10PS2*2, charge -1, SMILES [*]N[C@@H](COP(=O)([O-])OCC(C)(C)[C@@H](O)C(=O)NCCC(=O)NCCSC(=O)C1CSC(C2=CC=CC=C2O)=N1)C([*])=O
- CPD-12087 (MNXM6223; seedM:cpd23227), C17H32N4O9PS2*2, charge 1, SMILES [*][NH2+][C@@H](COP(=O)([O-])OCC(C)(C)[C@@H](O)C(=O)NCCC(=O)NCCSC(=O)[C@@H]([NH3+])CS)C([*])=O
- hydroxyphenyl-4,2-bis-thiazolinyl-[PchF non-ribosomal peptide synthase] (MNXM11166; metacycM:Hydroxyphenyl-bis-thiazolinyl-PchF), C27H35N5O10PS3*2, charge -1, SMILES [*]N[C@@H](COP(=O)([O-])OCC(C)(C)[C@@H](O)C(=O)NCCC(=O)NCCSC(=O)[C@@H]1CSC([C@H]2CSC(C3=CC=CC=C3O)=N2)=N1)C([*])=O
- a [PchE non-ribosomal peptide synthase] (MNXM12589; metacycM:PchE), C14H25N3O8PS*2, charge -1, SMILES [*]N[C@@H](COP(=O)([O-])OCC(C)(C)[C@@H](O)C(=O)NCCC(=O)NCCS)C([*])=O
- H(+) (MNXM1; mnx:PROTON), H, charge 1, SMILES [H+]
- H2O (WATER; mnx:WATER), H2O, charge 0, SMILES [H]O[H]

The same reaction in each source database:
- ModelSEED: CPD-12087 + CPD-12088 = H2O + H+ + CPD-12089 + PchE

Names: RXN-11120.c

Source identifiers: ModelSEED rxn21412
MetaNetX MNXR175922
